# Autophagy-related protein 18 (gene ATG18, UniProt P0CS28, HMDBP14047)

Organism: Cryptococcus deneoformans JEC21
Specific function: The PI(3,5)P2 regulatory complex regulates both the synthesis and turnover of phosphatidylinositol 3,5-bisphosphate (PtdIns(3,5)P2). Necessary for proper vacuole morphology. Plays an important role in osmotically-induced vacuole fragmentation. Required for cytoplasm to vacuole transport (Cvt) vesicle formation, pexophagy and starvation-induced autophagy. Involved in correct ATG9 trafficking to the pre-autophagosomal structure. Might also be involved in premeiotic DNA replication (By similarity).

## Pathways
Autophagy - other (map04136); Autophagy - yeast (map04138)

## Associated metabolites
PI(3,5)P2

## Gene Ontology
Biological process: protein transport; protein localization to phagophore assembly site; autophagy of nucleus; autophagy of mitochondrion; protein lipidation
Cellular component: extrinsic to membrane; cytosol; phagophore assembly site membrane; fungal-type vacuole membrane; endosome membrane
Molecular function: phosphatidylinositol-3,5-bisphosphate binding; phosphatidylinositol-3-phosphate binding

## References
PMID 15653466